POU5F1P3 (Homo sapiens): relations recorded in Comparative Toxicogenomics Database
Gene-to-gene relations here were derived automatically, often by joining two papers through a shared chemical. They need not mean that one gene acts on the other.

POU5F1P3 has its expression controlled by NOG [PMID 27188386].
POU5F1P3 is affected by all-trans-retinoic acid [PMID 21934132]; aristolochic acid A [PMID 33212167]; belinostat [PMID 26272509, 27188386]; dorsomorphin [PMID 27188386]; entinostat [PMID 26272509, 27188386]; methylmercury chloride [PMID 28001369]; panobinostat [PMID 26272509, 27188386]; phenylmercury acetate [PMID 26272509, 27188386]; trichostatin A [PMID 26272509, 27188386]; valproic acid [PMID 23179753, 25979313, 27188386].